Extracellular Vesicles From Stored Red Blood Cells Convey Heme and Induce Spic Expression on Human Monocytes
Extracellular Vesicles From Stored Red Blood Cells Convey Heme and Induce Spic Expression on Human Monocytes. Carolinne Souza Amorim, et al. Front Immunol. 2022;13:833286. PMC9157768, F7

(A) Proposed model of RBC-EVs driven monocytes activation. (1) RBC-EVs enriched in heme are endocytosed by macrophages, triggering HO-1 expression, possibly culminating in Bach1 repression leading to Spic expression. (2) RBC-EVs release heme content near the plasma membrane of macrophages; free-heme crosses the membrane triggering HO-1 expression, probably culminating in Bach1 repression leading to Spic expression. (3) Heme contained in RBC-EVs membrane activates TLR4 directly, triggering intracellular ROS production, probably activating NF-kB. (4) RBC-EVs release heme content near the plasma membrane of macrophages; free-heme activates TLR4, triggering intracellular ROS production, activating NF-kB. (B) Simplified representative scheme for changes caused by blood storage. Blood storage leads to red cell insults, causing hemolysis and releasing heme, hemoglobin, and MPs into the bloodstream. Heme activates the expression of the Spic transcription factor, which signals the differentiation of monocytes/macrophages into an M2-like phenotype, expressing increased CD206 and CX3CR1 mRNA levels. Heme is degraded by HO-1 generating Fe (II), CO, and Biliverdin in the monocytes. Fe (II) is captured by ferritin, avoiding oxidations. Additionally, when in very high concentrations, heme seems to activate the NF-κB proinflammatory signaling pathway, increasing IL-6 mRNA levels. (This scheme does not represent the dimensions and sizes in your reality). Created with BioRender.com.

Automatic matches of the figure's words to Homo sapiens gene names (unchecked): BACH1, SPIC, TLR4, CX3CR1
Automatic matches of the figure's words to Mus musculus gene names (unchecked): Bach1, Spic, Tlr4, Cx3cr1
